Reaction: acetyl-CoA + hydrogen sulfide + L-serine = acetate + CoA + L-cysteine
Mass and charge balanced.

The same reaction in each source database:
- ModelSEED: Acetyl-CoA + L-Serine + H2S = CoA + Acetate + L-Cysteine

Names: CYSSYNMULTI-RXN.c; CYSSYNMULTI-RXN; rxn227_p; rxn227_x; rxn227_m

Source identifiers: ModelSEED rxn19345, ModelSEED rxn33737, ModelSEED rxn33741, ModelSEED rxn33748
MetaNetX MNXR175379
